Regulon: NtrC regulon
Species: Caulobacter segnis ATCC 21756
Database: RegPrecise 3
Biological process: Nitrogen assimilation
Effector: Phosphorylated NtrB, signal histidine kinase
Regulator family: Fis
Regulator locus tag: Cseg_1982
Regulog: NtrC - Caulobacterales
Regulator type: Transcription factor
Regulation mode: activator (repressor)
Size: 8 genes in 2 operons
Method: comparative genomics reconstruction; positions are relative to the first gene's start codon

Regulated operons:
Operon glnK-amtB
  Site: CGCTCAAAAATTAGGCG at -206 (score 4.9)
  glnK (Cseg_1636): nitrogen regulatory protein P-II
  amtB (Cseg_1635): Ammonium transporter
Operon nifR3-ntrB-ntrC-ntrY-ntrX-dat
  Site: TGATCATAAAATGAGCA at -10 (score 5.1)
  nifR3 (Cseg_1980): Nitrogen assimilation transcriptional regulator NtrX, Fis family
  ntrB (Cseg_1981): Nitrogen regulation protein NR(II) (EC 2.7.3.-)
  ntrC (Cseg_1982): Nitrogen regulation protein NR(I), Fis family
  ntrY (Cseg_1983): Nitrogen regulation protein NtrY, sensor kinase (EC 2.7.3.-)
  ntrX (Cseg_1984): Nitrogen assimilation transcriptional regulator NtrX, Fis family
  dat (Cseg_1985): D-alanine aminotransferase (EC 2.6.1.21)
